ModelSEED biochemistry: compounds

6-C-glucosyl chrysin (cpd32600): formula C21H18O9, charge -2, mass 415.376; SMILES O=c1cc(-c2ccccc2)oc2cc([O-])c([C@@H]3O[C@H](CO)[C@@H](O)[C@H](O)[C@H]3O)c([O-])c12; InChIKey KLLCDVSOGLKTDV-VJXVFPJBSA-L; synonyms chrysin 6-C-glucoside; MetaCyc CPD-15087; reaction: 1-phenyl-3-(3-C-glucosyl-2,4,6-trihydroxyphenyl)propane-1,3-dione <=> H2O + 2 H+ + 6-C-glucosyl chrysin (rxn40925)
phosphanetriide (cpd32601): formula H3P, charge 0, mass 32.99; SMILES P; InChIKey XYFCBTPGUUZFHI-UHFFFAOYSA-N; synonyms phosphide; phosphide(3-); MetaCyc CPD-21529
7,8-H2pterin-6-ylmethyl-l-(4-aminophenyl)-1-deoxy-D-ribitol 5'-phosphate (cpd32602): formula C18H23N6O8P, charge -2, mass 482.389; SMILES Nc1nc2c(c(=O)[nH]1)N=C(CNc1ccc(C[C@H](O)[C@H](O)[C@H](O)COP(=O)([O-])[O-])cc1)CN2; InChIKey RZZIVEISRQZAJN-GUTXKFCHSA-L; MetaCyc CPD-16957
formyl-methanofuran e (cpd32603): formula C53H61N9O28, charge -8, mass 1272.108; SMILES O=CNCc1cc(COc2ccc(CCNC(=O)CC[C@H](NC(=O)CC[C@H](NC(=O)CC[C@H](NC(=O)CC(NC(=O)CC(O)C(=O)N[C@@H](CCC(=O)N[C@@H](CCC(=O)N[C@@H](CCC(=O)[O-])C(=O)[O-])C(=O)[O-])C(=O)[O-])C(=O)[O-])C(=O)[O-])C(=O)[O-])C(=O)[O-])cc2)co1; InChIKey PNNHRVWCKDDJLX-APFVMPIYSA-F; MetaCyc CPD-17235
6,10,14-trimethyl-3,5,7,9,13-pentadecapentaen-2-one (cpd32604): formula C18H26O, charge 0, mass 258.403; SMILES CC(=O)/C=C/C=C(C)\C=C/C=C(\C)CCC=C(C)C; InChIKey WLMRDJQKYYVAJT-RTKOAZCFSA-N; synonyms apo-13-lycopenone; MetaCyc CPD-21206
ambiguine J (cpd32605): formula C26H30N2O3, charge 0, mass 418.535; SMILES [C-]#[N+][C@]12C3OC3C(C)(C)C3=Nc4cccc5c4[C@]3(O)[C@]1(O)[C@H](CC[C@]2(C)C=C)C5(C)C; InChIKey GTBYKMVNBWUXSM-KZVBGMEESA-N; MetaCyc CPD-20781; reaction: O2 + 2-Oxoglutarate + H+ + Cl- + ambiguine J => H2O + CO2 + Succinate + ambiguine D (rxn46917)
MIPC-1 (cpd32606): formula C56H109NO16P, charge -1, mass 1084.456; SMILES CCCCCCCCCCCCCCCCCCCCCCCCCC(=O)N[C@@H](COP(=O)([O-])O[C@@H]1[C@H](O)[C@H](O)[C@@H](O)[C@H](O)[C@H]1OC1O[C@H](CO)[C@@H](O)[C@H](O)[C@@H]1O)[C@H](O)CCCCCCCCCCCCCCC; InChIKey ULGWLVJPHSVAOJ-MIMKHQOHSA-M; synonyms MIPC-A; Man-1-2-Ins-1-P-Cer(d18:0/26:0); mannose-inositol-P-ceramide-A; mannosylinositol phosphorylceramide A (C26); MetaCyc CPD-16388
armellide A (cpd32608): formula C24H32O8, charge 0, mass 448.512; SMILES COc1cc(C)c(C(=O)OCC2=C[C@]3(O)CC(C)(C)[C@H](O)[C@@H]3[C@@]3(C)C[C@@H](O)[C@@]23O)c(O)c1; InChIKey VLEMRNJNGITGCB-QSNWBFGMSA-N; MetaCyc CPD-20172
(3R,6S)-6-hydroxy-3,7-dimethyloctanoate (cpd32610): formula C10H19O3, charge -1, mass 187.258; SMILES CC(C)[C@@H](O)CC[C@@H](C)CC(=O)[O-]; InChIKey IQBGVZDRJBTLDN-BDAKNGLRSA-M; MetaCyc CPD-15179; ChEBI 64221; reaction: H2O + Mentholactone => H+ + (3R,6S)-6-hydroxy-3,7-dimethyloctanoate (rxn48365)
D-serine-phosphoethanolamine (cpd32613): formula C5H13N2O6P, charge 0, mass 228.141; SMILES [NH3+]CCOP(=O)([O-])OC[C@@H]([NH3+])C(=O)[O-]; InChIKey UQDJGEHQDNVPGU-SCSAIBSYSA-N; MetaCyc CPD-19125
5'-demethoxy-6-methoxypodophyllotoxin 7-glucoside (cpd32614): formula C28H32O13, charge 0, mass 576.553; SMILES COc1ccc([C@@H]2c3cc4c(c(OC)c3[C@@H](O[C@@H]3O[C@H](CO)[C@@H](O)[C@H](O)[C@H]3O)C3COC(=O)C32)OCO4)cc1OC; InChIKey HRDFMECHEGTUKJ-IPAHHHFASA-N; MetaCyc CPD-16748; reaction: UDP-glucose + 5'-demethoxy-6-methoxypodophyllotoxin <=> UDP + H+ + 5'-demethoxy-6-methoxypodophyllotoxin 7-glucoside (rxn41891)
amorpha-4-en-7-ol (cpd32621): formula C15H24O, charge 0, mass 220.354; SMILES C=C(C)C1(O)CC[C@@H](C)[C@@H]2CCC(C)=C[C@@H]21; InChIKey CUVJTROTJRHROZ-CXJJLCSMSA-N; MetaCyc CPD-18511
2-(hydroxysulfanyl)ethanol (cpd32622): formula C2H6O2S, charge 0, mass 94.128; SMILES OCCSO; InChIKey BYMHPNQECCIGDF-UHFFFAOYSA-N; MetaCyc CPD-17424; reaction: 2-hydroxyethiin <=> Dehydroalanine + 2-(hydroxysulfanyl)ethanol (rxn46393)
mitomycin C (cpd32624): formula C15H18N4O5, charge 0, mass 333.323; SMILES CO[C@@]12[C@H](COC(N)=O)C3=C(C(=O)C(C)=C(N)C3=O)N1C[C@@H]1N[C@@H]12; InChIKey NWIBSHFKIJFRCO-WUDYKRTCSA-N; MetaCyc CPD-17518; reaction: mitomycin C => mitomycin A (rxn59410)
C30 mycocerosyl-adenylate (cpd32629): formula C40H71N5O8P, charge -1, mass 781.003; SMILES CCCCCCCCCCCCCCCCCC[C@@H](C)C[C@@H](C)C[C@@H](C)C[C@@H](C)C(=O)OP(=O)([O-])OC[C@H]1O[C@@H](n2cnc3c(N)ncnc32)[C@H](O)[C@@H]1O; InChIKey OPVXOVWAUOLSDE-AVXVRJHDSA-M; MetaCyc CPD-18664
3-epi-welwitindolinone B isothiocyanate (cpd32633): formula C21H21ClN2O2S, charge 0, mass 400.922; SMILES C=C[C@]1(C)[C@H](Cl)C[C@H]2C(=O)[C@]1(N=C=S)c1cccc3c1[C@@H](C(=O)N3)C2(C)C; InChIKey VLJMTNLRJHJRGI-GLTYWKJESA-N; MetaCyc CPD-20814
cardiolipin (1,3-palmitoyl, 2,4-cis-9,10-methylene hexadecanoyl) (cpd32635): formula C75H140O17P2, charge -2, mass 1375.868; SMILES CCCCCCCCCCCCCCCC(=O)OC[C@H](COP(=O)([O-])OCC(O)COP(=O)([O-])OC[C@@H](COC(=O)CCCCCCCCCCCCCCC)OC(=O)CCCCCCCC1CC1CCCCCC)OC(=O)CCCCCCCC1CC1CCCCCC; InChIKey JXLAWMNOGOIEDA-MCVMKDRLSA-L; MetaCyc CPD-18375
omnamide A (cpd32636): formula C39H63N5O12, charge 0, mass 792.945; SMILES C=C1C[C@](OC)([C@H](O)C(=O)N[C@H]2OCO[C@H]3[C@@H]2O[C@H](C[C@H](O)CCC/C=C/C=C/C=C/C(=O)N[C@@H](CCCNC(N)=[NH2+])C(=O)[O-])C(C)(C)[C@@H]3OC)O[C@H](C)[C@@H]1C; InChIKey YWUNVHXKGMPHDM-AMTQNMNTSA-N; synonyms onnamide A; MetaCyc CPD-21478
sarprenoxanthin (cpd32637): formula C50H72O2, charge 0, mass 705.118; SMILES C=C1CCC(C/C=C(\C)CO)C(C)(C)C1/C=C/C(C)=C/C=C/C(C)=C/C=C/C=C(C)/C=C/C=C(C)/C=C/C1C(C)=CCC(C/C=C(\C)CO)C1(C)C; InChIKey JVHYGAZEPSWHHN-DXAMSVBWSA-N; MetaCyc CPD-20669; reaction: flavuxanthin => sarprenoxanthin (rxn40764)
(bis{2-[bis(carboxymethyl)amino]ethyl}amino)acetate (cpd32638): formula C14H20N3O10, charge -3, mass 390.326; SMILES O=C([O-])CN(CC[NH+](CC(=O)[O-])CC(=O)[O-])CC[NH+](CC(=O)[O-])CC(=O)[O-]; InChIKey QPCDCPDFJACHGM-UHFFFAOYSA-K; synonyms 1,1,4,7,7-diethylenetriaminepentaacetic acid; 2,2',2'',2''',2''''-(1,2-ethanediylnitrilo)pentaacetate; DTPA; N,N-bis{2-[bis(carboxymethyl)amino]ethyl}glycine; diethylenetriaminepentaacetate; pentetate; pentetic acid; tetrahydrogen diethylenetriaminepentaacetate; MetaCyc CPD-18916
avenacin B-1 (cpd32639): formula C55H83NO20, charge 0, mass 1078.255; SMILES CNc1ccccc1C(=O)O[C@H]1C[C@@]2(C)[C@@H](C[C@@]1(C)C=O)[C@@]13O[C@@H]1C[C@@H]1[C@@]4(C)CC[C@H](O[C@@H]5OC[C@H](O[C@@H]6O[C@H](CO)[C@@H](O)[C@H](O)[C@H]6O)[C@H](O)[C@H]5O[C@@H]5O[C@H](CO)[C@@H](O)[C@H](O)[C@H]5O)C(C)(C)[C@@H]4CC[C@@]1(C)[C@]3(C)C[C@@H]2O; InChIKey YYSBRPJSMBHDDU-GDMCUCSUSA-N; MetaCyc CPD-16597
monate A (cpd32640): formula C17H27O7, charge -1, mass 343.396; SMILES C/C(=C\C(=O)[O-])C[C@@H]1OC[C@H](CC2OC2[C@@H](C)[C@H](C)O)[C@@H](O)[C@H]1O; InChIKey IUBMRJVNZLQSHU-YBDOKYOQSA-M; synonyms monic acid A; MetaCyc CPD-21453
melledonal C (cpd32642): formula C24H29ClO8, charge 0, mass 480.941; SMILES COc1cc(O)c(C(=O)O[C@@H]2C[C@]3(C)[C@H]4[C@@H](O)C(C)(C)C[C@@]4(O)C=C(C=O)[C@]23O)c(C)c1Cl; InChIKey RCBZBPPFXBBNCD-IQEKTTGQSA-N; MetaCyc CPD-20194
C90 dolichol (cpd32643): formula C90H148O, charge 0, mass 1246.159; SMILES CC(C)=CCC/C(C)=C/CC/C(C)=C/CC/C(C)=C\CC/C(C)=C\CC/C(C)=C\CC/C(C)=C\CC/C(C)=C\CC/C(C)=C\CC/C(C)=C\CC/C(C)=C\CC/C(C)=C\CC/C(C)=C\CC/C(C)=C\CC/C(C)=C\CC/C(C)=C\CC/C(C)=C\CCC(C)CCO; InChIKey WKJSZJBJNUWXFX-DNHVWNSXSA-N; synonyms dolichol-18; MetaCyc CPD-17838
4-acetoxy-2,5-dimethyl-3(2H)-furanone (cpd32644): formula C8H12O3, charge 0, mass 156.181; SMILES CCOc1c(C)oc(C)c1O; InChIKey DLOOZXXMXWFYTM-UHFFFAOYSA-N; synonyms ADMF; MetaCyc CPD-20126
3-methyl-5-phenyl-1-pentanol (cpd32647): formula C12H18O, charge 0, mass 178.274; SMILES CC(CCO)CCc1ccccc1; InChIKey OXYRENDGHPGWKV-UHFFFAOYSA-N; synonyms Mefrosol; Phenoxanol; MetaCyc CPD-21086
7,3',5'-trimethylmyricetin (cpd32649): formula C18H15O8, charge -1, mass 360.32; SMILES COc1cc(O)c2c(=O)c([O-])c(-c3cc(OC)c(O)c(OC)c3)oc2c1; InChIKey JWXGGDYYTFLUNW-UHFFFAOYSA-M; synonyms myricetin 7,3',5'-trimethyl ether; MetaCyc CPD-14940; reaction: S-Adenosyl-L-methionine + Syringetin <=> S-Adenosyl-homocysteine + 2 H+ + 7,3',5'-trimethylmyricetin (rxn44065)
6-demethyl-7-chlorotetracycline (cpd32651): formula C21H20ClN2O8, charge -1, mass 463.851; SMILES C[NH+](C)[C@@H]1C([O-])=C(C(N)=O)C(=O)[C@@]2(O)C([O-])=C3C(=O)c4c(O)ccc(Cl)c4C(O)[C@H]3C[C@@H]12; InChIKey FMTDIUIBLCQGJB-MFQDNQKASA-M; synonyms 6-demethyl-chlortetracycline; MetaCyc CPD-19279
mupirocin W3 (cpd32653): formula C22H37O8, charge -1, mass 429.529; SMILES C/C(=C\C(=O)OCCCCC(=O)[O-])C[C@H](O)[C@H](O)[C@@H]1O[C@@H](C[C@@H](C)[C@H](C)O)C[C@H]1C; InChIKey QZECZQJASGLMLW-UJFPPHLZSA-M; MetaCyc CPD-21459
(2S)-(-)-2,5-dimethyl-4-hydroxy-3(2H)-furanone (cpd32656): formula C6H8O3, charge 0, mass 128.127; SMILES CC1=C(O)C(=O)[C@H](C)O1; InChIKey INAXVXBDKKUCGI-VKHMYHEASA-N; synonyms (2S)-(-)-4-hydroxy-2,5-dimethyl-3(2H)-furanone; (2S)-(-)-4-hydroxy-2,5-dimethylfuran-3-one; (2S)-(-)-HDMF; (2S)-(-)-furaneol; MetaCyc CPD-20130
kaempferol 3-O-rhamnosyl(1->2)glucoside-7-O-rhamnoside (cpd32657): formula C33H40O20, charge 0, mass 756.667; SMILES C[C@@H]1O[C@@H](Oc2cc(O)c3c(=O)c(O[C@@H]4O[C@H](CO)[C@@H](O)[C@H](O)[C@H]4O[C@@H]4O[C@H](CO)[C@@H](O)[C@H](O)[C@H]4O)c(-c4ccc(O)cc4)oc3c2)[C@H](O)[C@H](O)[C@H]1O; InChIKey VRYWDBDPXMHHGE-IAYTZLMWSA-N; synonyms kaempferol 3-O-sophoroside-7-O-rhamnoside; kaempferol 3-O-beta-D-glucosyl-(1->2)-beta-D-glucoside-7-O-alpha-L-rhamnoside; MetaCyc CPD-15023; reaction: UDP-L-rhamnose + kaempferol 3-O-beta-D-glucosyl-(1->2)-glucoside => UDP + kaempferol 3-O-rhamnosyl(1->2)glucoside-7-O-rhamnoside (rxn45652)
4-methylphenyl sulfate (cpd32658): formula C7H7O4S, charge -1, mass 187.19; SMILES Cc1ccc(OS(=O)(=O)[O-])cc1; InChIKey WGNAKZGUSRVWRH-UHFFFAOYSA-M; synonyms p-cresol sulfate; MetaCyc CPD-16819; reaction: 3-phosphoadenylylsulfate + p-Cresol <=> Adenosine 3-5-bisphosphate + H+ + 4-methylphenyl sulfate (rxn45610)
2,3,4-tribromo-1-methyl-5-(3,4,5-tribromo-1-methylpyrrol-2-yl)pyrrole (cpd32659): formula C10H6Br6N2, charge 0, mass 633.595; SMILES Cn1c(Br)c(Br)c(Br)c1-c1c(Br)c(Br)c(Br)n1C; InChIKey BUKWTHPBLJVYMZ-UHFFFAOYSA-N; MetaCyc CPD-20558
apo-12-lycopenal (cpd32660): formula C15H22O, charge 0, mass 218.338; SMILES CC(C)=CCC/C(C)=C/C=C/C(C)=C/C=O; InChIKey XXDVGEYVTWJVBB-KYPPLYASSA-N; MetaCyc CPD-21159
Ti3+ (cpd32662): formula Ti, charge 3, mass 47.867; SMILES [Ti+3]; InChIKey CMWCOKOTCLFJOP-UHFFFAOYSA-N; synonyms TiIII; MetaCyc CPD-19583
lampranthin II (cpd32664): formula C34H33N2O16, charge -1, mass 725.638; SMILES COc1cc(C=CC(=O)OC[C@H]2O[C@@H](Oc3cc4c(cc3O)[N+](=CC=C3C=C(C(=O)[O-])[NH2+][C@H](C(=O)[O-])C3)[C@@H](C(=O)[O-])C4)[C@H](O)[C@@H](O)[C@@H]2O)ccc1O; InChIKey BRMDRKOAVZEJCS-WJBZLOKGSA-M; MetaCyc CPD-15297; reaction: Betanin + 1-Feruloyl-D-glucose <=> D-Glucose + lampranthin II (rxn46017)
1-(ribosyl)-5-aminoimidazole (cpd32665): formula C8H14N3O4, charge 1, mass 216.216; SMILES Nc1c[nH+]cn1[C@@H]1O[C@H](CO)[C@@H](O)[C@H]1O; InChIKey NKYAAYKKNSYIIW-XVFCMESISA-O; synonyms 5-amino-1-(D-ribosyl)imidazol-3-ium ribosyl-5-aminoimidazol-3-ium; 5-amino-1-(D-ribosyl)imidazole; 5-amino-1-(beta-D-ribofuranose)imidazol-3-ium; 5-amino-1-(beta-D-ribofuranosyl)imidazol-3-ium; 5-amino-1-(beta-D-ribosyl)imidazo-3-ium; 5-amino-1-(beta-D-ribosyl)imidazole; 5-amino-1-beta-D-ribofuranosyl-1H-imidazol-3-ium; 5-aminoimidazole ribonucleoside(1+); MetaCyc CPD-21378; ChEBI 142407; reaction: ATP + 1-(ribosyl)-5-aminoimidazole <=> ADP + H+ + AIR (rxn40851)
17942-08-4 (cpd32667): formula C27H44O6, charge 0, mass 464.641; SMILES CC(C)(O)CC[C@@H](O)C(C)(O)[C@H]1CC[C@@]2(O)C3=CC(=O)[C@@H]4C[C@@H](O)CC[C@]4(C)[C@H]3CC[C@]12C; InChIKey JNTQSSGVHLUIBL-BDIFCNIJSA-N; synonyms 2-deoxy-20-hydroxyecdysone; 3; A,14,20,22(R),25-pentahydroxy-5; A,7-cholesten-6-one; A-cholest-7-en-6-one; Ambap17942-08-4; CHEMBL2087143; ZINC08877382; MetaCyc CPD-15638
trans-11-hydroxyjasmonate (cpd32669): formula C12H17O4, charge -1, mass 225.264; SMILES CC(O)/C=C\C[C@H]1C(=O)CC[C@@H]1CC(=O)[O-]; InChIKey KLPBEXRQJBKPDM-XBGYHOINSA-M; MetaCyc CPD-18983; reaction: NADPH + O2 + H+ + Jasmonate => H2O + NADP + trans-11-hydroxyjasmonate (rxn41687)